Glycolysis and Gluconeogenesis, including Archaeal enzymes (SEED subsystem)

Functional roles, each with the reactions it catalyses.

Phosphoenolpyruvate synthase (EC 2.7.9.2)
  H2O + ATP + Pyruvate <=> Phosphate + AMP + Phosphoenolpyruvate + 2 H+ (rxn00147)
Pyruvate kinase (EC 2.7.1.40)
  ATP + Pyruvate <=> ADP + Phosphoenolpyruvate + H+ (rxn00148)
Pyruvate,phosphate dikinase (EC 2.7.9.1)
  ATP + Phosphate + Pyruvate <=> PPi + AMP + Phosphoenolpyruvate + H+ (rxn00151)
Enolase (EC 4.2.1.11)
  2-Phospho-D-glycerate <=> H2O + Phosphoenolpyruvate (rxn00459)
Hexokinase (EC 2.7.1.1)
  ATP + D-Glucose <=> ADP + H+ + D-glucose-6-phosphate (rxn00216)
  ATP + beta-D-Glucose <=> ADP + H+ + beta-D-Glucose 6-phosphate (rxn01169)
Glucose-6-phosphate isomerase (EC 5.3.1.9)
  D-glucose-6-phosphate <=> D-fructose-6-phosphate (rxn00558)
  D-glucose-6-phosphate <=> beta-D-Glucose 6-phosphate (rxn01977)
  beta-D-Glucose 6-phosphate <=> D-fructose-6-phosphate (rxn02380)
Glucose-6-phosphate isomerase, archaeal II (EC 5.3.1.9)
  D-glucose-6-phosphate <=> D-fructose-6-phosphate (rxn00558)
  beta-D-Glucose 6-phosphate <=> D-fructose-6-phosphate (rxn02380)
6-phosphofructokinase (EC 2.7.1.11)
  ATP + D-fructose-6-phosphate <=> ADP + H+ + D-fructose-1,6-bisphosphate (rxn00545)
  ATP + Sedoheptulose7-phosphate <=> ADP + H+ + Sedoheptulose 1,7-bisphosphate (rxn01343)
  ATP + D-Tagatose 6-phosphate <=> ADP + H+ + D-Tagatose 1,6-biphosphate (rxn02314)
6-phosphofructokinase class II (EC 2.7.1.11)
  ATP + D-fructose-6-phosphate <=> ADP + H+ + D-fructose-1,6-bisphosphate (rxn00545)
Fructose-1,6-bisphosphatase, GlpX type (EC 3.1.3.11)
  H2O + D-fructose-1,6-bisphosphate => Phosphate + D-fructose-6-phosphate (rxn00549)
Fructose-1,6-bisphosphatase, type I (EC 3.1.3.11)
  H2O + D-fructose-1,6-bisphosphate => Phosphate + D-fructose-6-phosphate (rxn00549)
Fructose-1,6-bisphosphatase, type V, archaeal (EC 3.1.3.11)
  H2O + D-fructose-1,6-bisphosphate => Phosphate + D-fructose-6-phosphate (rxn00549)
Pyrophosphate--fructose 6-phosphate 1-phosphotransferase, alpha subunit (EC 2.7.1.90)
  PPi + D-fructose-6-phosphate <=> Phosphate + H+ + D-fructose-1,6-bisphosphate (rxn00551)
Fructose-bisphosphate aldolase, archaeal class I (EC 4.1.2.13)
  D-fructose-1,6-bisphosphate <=> Glycerone-phosphate + Glyceraldehyde3-phosphate (rxn00786)
Triosephosphate isomerase (EC 5.3.1.1)
  Glyceraldehyde3-phosphate <=> Glycerone-phosphate (rxn00747)
2,3-bisphosphoglycerate-independent phosphoglycerate mutase (EC 5.4.2.1)
  2-Phospho-D-glycerate <=> 3-Phosphoglycerate (rxn01106)
2,3-bisphosphoglycerate-independent phosphoglycerate mutase, archaeal type (EC 5.4.2.1)
  2-Phospho-D-glycerate <=> 3-Phosphoglycerate (rxn01106)
Phosphoglycerate mutase (EC 5.4.2.1)
  2-Phospho-D-glycerate <=> 3-Phosphoglycerate (rxn01106)
Phosphoglycerate kinase (EC 2.7.2.3)
  ATP + 3-Phosphoglycerate <=> ADP + 1,3-Bisphospho-D-glycerate (rxn01100)
NAD(P)-dependent glyceraldehyde 3-phosphate dehydrogenase archaeal (EC 1.2.1.59)
  NAD + Phosphate + Glyceraldehyde3-phosphate <=> NADH + H+ + 1,3-Bisphospho-D-glycerate (rxn00781)
  NADP + Phosphate + Glyceraldehyde3-phosphate <=> NADPH + H+ + 1,3-Bisphospho-D-glycerate (rxn00782)
Glucose 1-dehydrogenase (EC 1.1.1.47)
  NAD + beta-D-Glucose <=> NADH + H+ + Gluconolactone (rxn01108)
  NADP + beta-D-Glucose <=> NADPH + H+ + Gluconolactone (rxn01109)
Glyceraldehyde-3-phosphate: ferredoxin oxidoreductase (EC 1.2.7.6)
  H2O + Glyceraldehyde3-phosphate + Oxidizedferredoxin <=> 3 H+ + 3-Phosphoglycerate + Reducedferredoxin (rxn07191)

Class: Carbohydrates > Central carbohydrate metabolism